MNXR170018: reaction in the MetaNetX namespace

Reaction: reduced [NADPH--hemoprotein reductase] (MNXM1090405) + 7-dehydrocholesterol (MNXM730454) + O2 (MNXM735438) = oxidized [NADPH--hemoprotein reductase] (MNXM1090406) + 7-oxocholesterol (MNXM735295) + H2O (WATER)
Not balanced or not checked.
Compounds:
- reduced [NADPH--hemoprotein reductase] (MNXM1090405; rheaG:11964)
- 7-dehydrocholesterol (MNXM730454; chebi:17759), C27H44O, charge 0, SMILES CC(C)CCC[C@@H](C)[C@H]1CC[C@H]2C3=CC=C4C[C@@H](O)CC[C@]4(C)[C@H]3CC[C@]12C
- O2 (MNXM735438; chebi:15379), O2, charge 0, SMILES O=O
- oxidized [NADPH--hemoprotein reductase] (MNXM1090406; rheaG:11965)
- 7-oxocholesterol (MNXM735295; chebi:64294), C27H44O2, charge 0, SMILES CC(C)CCC[C@@H](C)[C@H]1CC[C@H]2[C@@H]3C(=O)C=C4C[C@@H](O)CC[C@]4(C)[C@H]3CC[C@]12C
- H2O (WATER; mnx:WATER), H2O, charge 0, SMILES [H]O[H]

The same reaction in each source database:
- Rhea 53248: 7-dehydrocholesterol + reduced [NADPH--hemoprotein reductase] + O2 = 7-oxocholesterol + oxidized [NADPH--hemoprotein reductase] + H2O + H(+)
